Pathway figure: Schematics of glycolysis, tricarboxylic acid cycle, and pentose phosphate pathway showing changes at the translational level of enzymes involved in the different steps
Paper: Fine-tuning the metabolic rewiring and adaptation of translational machinery during an epithelial-mesenchymal transition in breast cancer cells. Tamara Fernández-Calero, et al. Cancer Metab. 2020;8:8. PMC7368990, F6
Possible Homo sapiens genes, matched automatically to the figure's text: RPIA, TIGAR, PGLS, G6PD, PGD, GPI, FBP1, TKT, RPE, F2, FBP2, GAPDH, ACLY, CS, FH, OGDH, GLS

Caption: Schematics of glycolysis, tricarboxylic acid cycle, and pentose phosphate pathway showing changes at the translational level of enzymes involved in the different steps. Changes in MCF7 MKL1 ΔN200 with respect to MCF7 MKL1 ΔC301 control cells. Fold-change (FC) values were taken from ; only FC values higher than 0.5 (FDR < 0.01) were considered. Blue, glycolysis; orange, PPP; pink, TCA. Arrow colors indicate the following: increase (blue: FC > 1.0, light blue: 1.0 > FC > 0.5); decrease (red: FC > 1.0, light red: 1.0 > FC > 0.5); gray: no significant changes; orange: variable changes within an enzyme complex. Values shown inside the small boxes indicate the fold change in the amount of each metabolite between both cell lines (). Stars depict changes in the prevailing isoform. Steps associated with NADP reduction are indicated
